Caption: Ceramide biosynthesis and metabolism pathway.
Paper: Natural Products and Small Molecules Targeting Cellular Ceramide Metabolism to Enhance Apoptosis in Cancer Cells. Farjana Afrin, et al. Cancers (Basel). 2023 Sep;15(18):4645. PMC10527029, F1
Pathway figure: Natural Products and Small Molecules Targeting Cellular Ceramide Metabolism to Enhance Apoptosis in Cancer Cells
